Organism: Mus musculus
Source: PhosphoSitePlus regulatory sites

Modified sites with a known effect (16):
- S302 phosphorylation: TRRSRTEsITATSPA | function: phosphorylation | process: neural plasticity; signaling pathway regulation; cell growth, altered | PMID 14623899; 20332342; 32075735
- S307 phosphorylation: TESITATsPASMVGG | function: phosphorylation | process: neural plasticity; cell differentiation, inhibited; signaling pathway regulation | PMID 10722755; 21852229; 32075735; 34694913
- S318 phosphorylation: MVGGKPGsFRVRASS | function: phosphorylation | note: Phosphorylation of S318 leads to an increase of phospho-Ser473 Akt1 in L6GLUT4 myotubes. | PMID 16418171
- S408 phosphorylation: CLFPRRSsASVSGSP | function: activity, inhibited | PMID 15485932
- Y460 phosphorylation: GEEELSNyICMGGKG | function: activity, induced | PMID 19138937
- Y608 phosphorylation: NLHTDDGyMPMSPGV | process: neural plasticity | PMID 32075735
- S612 phosphorylation: DDGYMPMsPGVAPVP | function: protein degradation; molecular association, regulation | protein binding: PIK3C2A (disrupted) | PMID 10092613; 15994203
- Y628 phosphorylation: NRKGNGDyMPMSPKS | function: activity, induced | PMID 19138937
- S632 phosphorylation: NGDYMPMsPKSVSAP | function: protein degradation; molecular association, regulation | process: neural plasticity; signaling pathway regulation | protein binding: PIK3C2A (disrupted) | PMID 10092613; 23142081; 32075735; 34234788
- S635 phosphorylation: YMPMSPKsVSAPQQI | function: protein degradation | process: signaling pathway regulation | PMID 15994203; 23142081; 31672472; 34234788
- S662 phosphorylation: PNGYMMMsPSGSCSP | function: molecular association, regulation | protein binding: PIK3C2A (disrupted) | PMID 10092613
- S731 phosphorylation: TGDYMNMsPVGDSNT | function: molecular association, regulation | protein binding: PIK3C2A (disrupted) | PMID 10092613
- Y891 phosphorylation: EPKSPGEyVNIEFGS | process: signaling pathway regulation | note: Rictor/mTORC2 signaling in energy metabolism in fat cells | PMID 20332342
- Y935 phosphorylation: EETGSEEyMNMDLGP | function: activity, induced | PMID 19138937
- Y983 phosphorylation: VPNSRGDyMTMQIGC | function: activity, induced | PMID 19138937
- S1097 phosphorylation: GCRRRHSsETFSAPT | function: activity, inhibited | PMID 15364919

Protein: Irs1 (insulin receptor substrate 1)
Protein type: Adaptor/scaffold; Motility/polarity/chemotaxis
UniProt: P35569
